5-nitroindazole
Homo sapiens, Comparative Toxicogenomics Database, MeSH C530840

5-nitroindazole results in decreased activity of protein:
- MAOB (PMID 21554916)

Interactions in context:
- 5-nitroindazole inhibits the reaction [MAOB protein results in increased oxidation of 1-Methyl-4-phenyl-1,2,3,6-tetrahydropyridine] (PMID 21554916)
